NME2 (Homo sapiens): relations recorded in PathBank
These relations were computed from reaction records, so a cited paper may support only one of the underlying steps.

NME2 catalyses a step that follows the step catalysed by GYS2 [PMID 8602861, 9857012, 15238248]; UGT2B11 [PMID 1352209, 2249376, 8301571, 9924799, 12433823, 14570768 and 1 more].
NME2 catalyses a step that precedes the step catalysed by CTPS1 [PMID 9924799, 16179339]; ITPA [PMID 7050910, 8626464, 9924799, 10727395, 11278832, 12606760 and 3 more].